Reaction: UMP (MNXM1104823) [side 1] + UDP-alpha-D-glucuronate (MNXM1104890) [side 2] = UMP (MNXM1104823) [side 2] + UDP-alpha-D-glucuronate (MNXM1104890) [side 1]
Mass and charge balanced. Transport between compartments.
Compounds:
- UMP (MNXM1104823; chebi:57865), C9H11N2O9P, charge -2, SMILES O=C1C=CN([C@@H]2O[C@H](COP(=O)([O-])[O-])[C@@H](O)[C@H]2O)C(=O)N1
- UDP-alpha-D-glucuronate (MNXM1104890; chebi:58052), C15H19N2O18P2, charge -3, SMILES O=C1C=CN([C@@H]2O[C@H](COP(=O)([O-])OP(=O)([O-])O[C@H]3O[C@H](C(=O)[O-])[C@@H](O)[C@H](O)[C@H]3O)[C@@H](O)[C@H]2O)C(=O)N1

The same reaction in each source database:
- BiGG: UDP-D-glucuronate [cytosol] + UMP C9H11N2O9P [endoplasmic reticulum] = UMP C9H11N2O9P [cytosol] + UDP-D-glucuronate [endoplasmic reticulum]
- BiGG: UDP-D-glucuronate [cytosol] + UMP C9H11N2O9P [Golgi] = UMP C9H11N2O9P [cytosol] + UDP-D-glucuronate [Golgi]
- Rhea: UMP(out) + UDP-alpha-D-glucuronate(in) = UMP(in) + UDP-alpha-D-glucuronate(out)
- VMH: UMP [cytosol] + UDP-D-glucuronate [endoplasmic reticulum] => UDP-D-glucuronate [cytosol] + UMP [endoplasmic reticulum]
- VMH: UDP-D-glucuronate [Golgi] + UMP [cytosol] => UDP-D-glucuronate [cytosol] + UMP [Golgi]

Names: UDPGlcA endoplasmic reticulum transport via UMP antiport; UDPGlcA Golgi transport via UMP antiport

Source identifiers: BiGG UDPGLCAter, BiGG UDPGLCAtg, Rhea 72727, VMH UDPGLCAter, VMH UDPGLCAtg
MetaNetX MNXR105065
